Rab regulation of trafficking

Organism: Homo sapiens
Source: Reactome R-HSA-9007101

Human cells have more than 60 RAB proteins that are key regulators of intracellular membrane trafficking. These small GTPases contribute to trafficking specificity by localizing to the membranes of different organelles and interacting with effectors such as sorting adaptors, tethering factors, kinases, phosphatases and tubular-vesicular cargo (reviewed in Stenmark et al, 2009; Wandinger-Ness and Zerial, 2014; Zhen and Stenmark, 2015).
RAB localization depends on a number of factors including C-terminal prenylation, the sequence of upstream hypervariable regions and what nucleotide is bound, as well as interaction with RAB-interacting proteins (Chavrier et al, 1991; Ullrich et al, 1993; Soldati et al, 1994; Farnsworth et al, 1994; Seabra, 1996; Wu et al, 2010; reviewed in Stenmark, 2009; Wandinger-Ness and Zerial, 2014). More recently, the activity of RAB GEFs has also been implicated in regulating the localization of RAB proteins (Blumer et al, 2103; Schoebel et al, 2009; Cabrera and Ungermann, 2013; reviewed in Barr, 2013; Zhen and Stenmark, 2015).
PMID: 19603039, 20466531

Parent pathway: Membrane Trafficking
Sub-pathways:
- TBC/RABGAPs
- RAB GEFs exchange GTP for GDP on RABs

Members (sub-pathways included) (122): AKT1, AKT2, AKT3, ALS2, ALS2CL, ANKRD27, ARF6, CCZ1, CCZ1B, CHM, CHML, DENND1A, DENND1B, DENND1C, DENND2A, DENND2B, DENND2C, DENND2D, DENND3, DENND4A, DENND4B, DENND4C, DENND5A, DENND5B, DENND6A, DENND6B, GABARAP, GABARAPL2, GAPVD1, GDI1, GDI2, GGA1, GGA2, GGA3, HPS1, HPS4, MADD, MAP1LC3B, MON1A, MON1B, OPTN, RAB10, RAB11A, RAB11B, RAB12, RAB13, RAB14, RAB18, RAB1A, RAB1B, RAB21, RAB27A, RAB27B, RAB31, RAB32, RAB33A, RAB33B, RAB35, RAB38, RAB39A, RAB39B, RAB3A, RAB3GAP1, RAB3GAP2, RAB3IL1, RAB3IP, RAB4A, RAB5A, RAB5B, RAB5C, RAB6A, RAB6B, RAB7A, RAB7B, RAB8A, RAB8B, RAB9A, RAB9B, RABEP1, RABGAP1, RABGEF1, RGP1, RIC1, RIN1, RIN2, RIN3, RINL, SBF1, SBF2, SYTL1, TBC1D10A, TBC1D10B, TBC1D10C, TBC1D13, TBC1D14, TBC1D15, TBC1D16, TBC1D17, TBC1D2, TBC1D20, TBC1D24, TBC1D25, TBC1D3, TBC1D7, TRAPPC1, TRAPPC10, TRAPPC11, TRAPPC12, TRAPPC13, TRAPPC2, TRAPPC2L, TRAPPC3, TRAPPC4, TRAPPC5, TRAPPC6A, TRAPPC6B, TRAPPC8, TRAPPC9, TSC1, TSC2, ULK1, YWHAE
Hepatitis C virus (isolate H77) genes: POLG